Reaction: NADH + (2E)-geranial + H(+) = (1R,2R,4R)-dihydrocarveol + NAD(+)
Mass and charge balanced.

The same reaction in each source database:
- ModelSEED: NAD + (1R,2R,4R)-Dihydrocarveol = NADH + H+ + Geranial

Names: alcohol dehydrogenase [NAD(P)+]; ALCOHOL-DEHYDROGENASE-NADP+-RXN.c.metaexp.CPD-10027_GERANIAL_NAD_NADH; alcohol dehydrogenase [NAD(P)]; alcohol:NAD(P)+ oxidoreductase; aldehyde reductase (NADPH/NADH); retinal reductase; alcohol dehydrogenase [NAD(P)(+)]
EC numbers: 1.1.1.71 (alcohol dehydrogenase [NAD(P)(+)])
Source identifiers: ModelSEED rxn35771
MetaNetX MNXR181107
